Organism: Homo sapiens

Regulation collected from pathway and interaction resources:
UBE3A (Ubiquitin-protein ligase E3A) inhibits [this gene product] [SIGNOR; PMID 12036950]
Signalling regulators without a cited paper, each acts on [this gene product]: PLK2 [iPTMnet]
AR (Androgen receptor) regulates transcription of [this gene product] [HTRIdb, JASPAR, ReMap, DoRothEA confidence C; PMID 20610535]
FOXP3 (Forkhead box protein P3) regulates transcription of [this gene product] [HTRIdb; PMID 20554955]
hsa-miR-204-5p targets the mRNA of [this gene product] [miRTarBase; PMID 33138854]
Binding partners, no direction known: CEBPE [HPRD, InnateDB, Lit-BM-17; PMID 15588942]; DLG4 [HINT, HPRD; PMID 11502259, 28973854]; NRXN1 [HPRD, SPIKE; PMID 12421765, 17145710]; NRXN1 [HPRD, SPIKE; PMID 12421765, 17145710]

Intercellular roles and location: intracellular

Target: SIPA1L1
Identifier: O43166
Protein name: Signal-induced proliferation-associated 1-like protein 1